Text mining of the figure suggests these Homo sapiens genes: SKP1, RBX1, PARP2, APP

Caption: Transcending the JA-mediated GDT by targeted protein degradation.Targeted protein degradation selectively triggers specific JA-mediated defense processes.(A) Schematic of targeted protein degradation via E3 ligase. JA-Ile agonists enable recognition of specific substrates by SCF-type E3 ligase complexes (comprising F-box protein, SKP1, Cullin, and Rbx1). U-box-type E3 ligases directly recruit substrates. Both types of E3 ligases recruit specific substrate proteins for polyubiquitination by an E2 conjugating enzyme, targeting them for degradation by the 26S proteasome.(B) NOPh, an artificially designed JA-Ile agonist, specifically induces degradation of JAZ9/10 without affecting other JAZ isoforms in A. thaliana. This process activates the JAZ9–EIN3/EIL1–ORA59–PDF1.2 defense branch while suppressing the MYC-regulated herbivore resistance pathway. Ultimately, NOPh enhances resistance to Alternaria brassicicola without a growth penalty.(C) In-Ile, a synthetic JA-Ile mimic that targets a specific COI1 subtype, activates the OsCOI1a/2–OsJAZ2/3/6/7/12–OsMYB55 defense module. In-Ile does not affect the growth-suppressive OsCOI1b–OsJAZ module, thus maintaining normal growth.(D) SDE5 from CLas enhances the PUB21–MYC2 interaction, leading to MYC2 degradation and HLB susceptibility. AI-designed APP3 protects MYC2 from SDE5-enhanced and PUB21-mediated degradation by inhibiting PUB21 activity in the presence of SDE5, forming a pathogen-triggered stabilization circuit for MYC2.EIN3, ETHYLENE-INSENSITIVE 3; EIL1, ETHYLENE-INSENSITIVE 3-LIKE 1; ORA59, OCTADECANOID-RESPONSIVE ARABIDOPSIS AP2/ERF 59; VSP1, VEGETATIVE STORAGE PROTEIN 1; PDF1.2, PLANT DEFENSIN 1.2; B-CHI, BASIC CHITINASE; HEL, HEVEIN-LIKE; CLas, Candidatus Liberibacter asiaticus; SDE5, SEC-DELIVERED EFFECTOR 5; PUB21, PLANT U-BOX PROTEIN 21; HLB, Huanglongbing; APP3, AI-designed anti-proteolytic peptide 3. Solid lines indicate direct relationships; gray dashed lines in (B) and (C) indicate signaling pathways that are not activated by NOPh or In-Ile; blunt-ended arrows indicate inhibition; black dashed curved lines indicate plants infected with SDE5, and red dashed curved lines indicate the exogenous application of APP3 in (D)
Paper: Transcending the jasmonate-mediated growth–defense trade-off: Pathways to unlocking plant potential. Jinheng Zhu, et al. Plant Commun. 2026 Jun 08;7(6). PMC13261676, F3
Pathway figure: Transcending the JA-mediated GDT by targeted protein degradation
